Data on one enzyme class from the literature (BRENDA) (part 4 of 4)
Reaction: L-alanine + 2-oxoglutarate = pyruvate + L-glutamate
Substrates and products in [Brevibacterium] flavum: L-alanine + 2-oxoglutarate -> pyruvate + L-glutamate [Melkonyan 2013]
Inhibitors (-) in [Brevibacterium] flavum: beta-chloro-L-alanine [Melkonyan 2013]; DL-2-aminobutanoate [Melkonyan 2013]; L-Cycloserine [Melkonyan 2013]
IC50 in [Brevibacterium] flavum: 0.15 mM for beta-chloro-L-alanine (pH 8.0, temperature not specified in the publication) [Melkonyan 2013]; 1.3 mM for L-Cycloserine (pH 8.0, temperature not specified in the publication) [Melkonyan 2013]; 68 mM for DL-2-aminobutanoate (pH 8.0, temperature not specified in the publication) [Melkonyan 2013]
Substrates and products in Oryza sativa Japonica Group: L-alanine + 2-oxoglutarate -> pyruvate + L-glutamate [Yang 2015]
Function in Oryza sativa Japonica Group: physiological function (an AlaAT1 mutant has less amylose and its amylopectinis structurally altered. Expression of the starchsynthesis genes AGPases, SSI, SSIIa, and PPDKB is decreased in the mutant) [Yang 2015]
Localisation in Oryza sativa Japonica Group: cytosol [Yang 2015]
Source tissue in Oryza sativa Japonica Group: seed (predominantly expressed in developing seeds during active starch synthesis) [Yang 2015]
Cloning in Oryza sativa Japonica Group: expression in Escherichia coli [Yang 2015]
Natural substrates and products in Lotus japonicus: L-alanine + 2-oxoglutarate <=> pyruvate + L-glutamate [Diab 2016]
Expression in Lotus japonicus: up-regulated (enzyme activity, gene expression, or both increase in the roots of waterlogged plants) [Diab 2016]
Localisation in Lotus japonicus: mitochondrion [Diab 2016]
Source tissue in Lotus japonicus: seedling [Diab 2016]
Substrates and products in Sparus aurata: L-alanine + 2-oxoglutarate -> pyruvate + L-glutamate [Gomez-Milan 2007]
Source tissue in Sparus aurata: liver [Gomez-Milan 2007]
Substrates and products in Anadara broughtonii: L-alanine + 2-oxoglutarate -> pyruvate + L-glutamate [An 2010]
Expression in Anadara broughtonii: up-regulated (in response to temperature changes, AlaAT levels reach a peak after 12 h in 10°C water and after 48 h in 30°Cwater, in response to salinity changes, AlaAT levels peak after 120 h in both 25 psu water (hyposalinity) and 45 psu water (hypersalinity)) [An 2010]
Source tissue in Anadara broughtonii: hemolymph [An 2010]
Function in Hordeum vulgare subsp. vulgare: physiological function (homozygous Qsd1 RNAi knockdown plants show less than 5% germination after 21 days at 21°C, while heterozygous plants show intermediate levels of about 40% germination, compared with 80-90% for wild-type) [Sato 2016]
Source tissue in Hordeum vulgare subsp. vulgare: embryo (specific expression) [Sato 2016]
Variants in Hordeum vulgare subsp. vulgare: L214F (mutation observed in short dormancy barley) [Sato 2016]
Natural substrates and products in Trypanosoma cruzi: L-alanine + 2-oxoglutarate -> pyruvate + L-glutamate [De Moraisa 2016]
Subunits in Trypanosoma cruzi: monomer (gel filtration and small angle X-ray scattering) [De Moraisa 2016]
Thermal stability in Trypanosoma cruzi: 40 °C (the protein is stable until 40°C and above that temperature starts to denature with a melting temperature of 50°C) [De Moraisa 2016]
Substrates and products in Felis catus: L-alanine + 2-oxoglutarate -> pyruvate + L-glutamate [Noguchi 1977]
Source tissue in Felis catus: liver [Noguchi 1977]
Molecular weight in Felis catus: 112000-118000 Da (gel filtration) [Noguchi 1977]
Temperature optimum in Felis catus: 37 °C (assay at) [Noguchi 1977]
Substrates and products in Pseudomonas aeruginosa PAO2: phenylserine, phenylaminopropanol, phenylaminopropandiol, ethylbenzylamine, and phenylglycinol are not accepted as substrates [Ingram 2006]
Substrates and products in [Brevibacterium] flavum ATCC 14067: L-alanine + 2-oxoglutarate -> pyruvate + L-glutamate [Melkonyan 2013]
Natural substrates and products in Kluyveromyces lactis 155-2 / Lachancea kluyveri Y156-2: L-alanine + 2-oxoglutarate -> pyruvate + L-glutamate [Escalera-Fanjul 2017]

Enzyme: EC 2.6.1.2: alanine transaminase.
Protein in [Brevibacterium] flavum: studied in [Melkonyan 2013]
Protein in Oryza sativa Japonica Group: Q338N8 (cv. Dongjin) [Yang 2015]
Names used in Oryza sativa Japonica Group: AlaAT1 [Yang 2015]; LOC_Os10g25130 [Yang 2015]
Protein in Lotus japonicus: studied in [Diab 2016]
Names used in Lotus japonicus: AlaAT [Diab 2016]; alanine aminotransferase [Diab 2016]
Protein in Sparus aurata: studied in [Gomez-Milan 2007]
Names used in Sparus aurata: AAT [Gomez-Milan 2007]; glutamate pyruvate 2-phosphotransferase [Gomez-Milan 2007]; GPT [Gomez-Milan 2007]
Protein in Anadara broughtonii: studied in [An 2010]
Names used in Anadara broughtonii: AlaAT [An 2010]; alanine aminotransferase [An 2010]
Protein in Hordeum vulgare subsp. vulgare: F2E9K4 [Sato 2016]
Names used in Hordeum vulgare subsp. vulgare: Qsd1 [Sato 2016]; Qsd1 (major seed dormancy gene) [Sato 2016]
Protein in Trypanosoma cruzi: studied in [De Moraisa 2016]
Names used in Trypanosoma cruzi: alanine aminotransferase [De Moraisa 2016]; ALAT [De Moraisa 2016]
Protein in Felis catus: studied in [Noguchi 1977]
Protein in Pseudomonas aeruginosa PAO2: studied in [Ingram 2006]
Protein in [Brevibacterium] flavum ATCC 14067: studied in [Melkonyan 2013]
Protein in Kluyveromyces lactis 155-2 / Lachancea kluyveri Y156-2: studied in [Escalera-Fanjul 2017]

References:
[Noguchi 1977] Noguchi, T.; Takada, Y.; Kido, R. Glutamate-glyoxylate aminotransferase in rat liver cytosol. Purification, properties and identity with alanine-2-oxoglutarate aminotransferase (1977), Hoppe-Seyler's Z. Physiol. Chem., 358, 1533-1542.
[Ingram 2006] Ingram, C.U.; Bommer, M.; Smith, M.E.; Dalby, P.A.; Ward, J.M.; Hailes, H.C.; Lye, G.J. One-pot synthesis of amino-alcohols using a de-novo transketolase and beta-alanine:pyruvate transaminase pathway in Escherichia coli (2006), Biotechnol. Bioeng., 96, 559-569.
[Gomez-Milan 2007] Gomez-Milan, E.; Cardenete, G.; Sanchez-Muros, M.J. Annual variations in the specific activity of fructose 1,6-bisphosphatase, alanine aminotransferase and pyruvate kinase in the Sparus aurata liver (2007), Comp. Biochem. Physiol. B, 147B, 49-55.
[An 2010] An, M.I.; Choi, C.Y. Activity of antioxidant enzymes and physiological responses in ark shell, Scapharca broughtonii, exposed to thermal and osmotic stress: effects on hemolymph and biochemical parameters (2010), Comp. Biochem. Physiol. B, 155, 34-42.
[Melkonyan 2013] Melkonyan, L.; Avetisova, G.; Hambardzumyan, A.; Chakhalyan, A.; Saghyan, A. Study of regulation of some key enzymes of L-alanine biosynthesis by Brevibacterium flavum producer strains (2013), Appl. Biochem. Microbiol., 49, 120-124.
[Sato 2016] Sato, K.; Yamane, M.; Yamaji, N.; Kanamori, H.; Tagiri, A.; Schwerdt, J.; Fincher, G.; Matsumoto, T.; Takeda, K.; Komatsuda, T. Alanine aminotransferase controls seed dormancy in barley (2016), Nat. Commun., 7, 11625.
[Yang 2015] Yang, J.; Kim, S.; Lee, S.; Choi, H.; Jeon, J.; An, G. Alanine aminotransferase 1 (OsAlaAT1) plays an essential role in the regulation of starch storage in rice endosperm (2015), Plant Sci., 240, 79-89.
[Escalera-Fanjul 2017] Escalera-Fanjul, X.; Campero-Basaldua, C.; Colon, M.; Gonzalez, J.; Marquez, D.; Gonzalez, A. Evolutionary diversification of alanine transaminases in yeast Catabolic specialization and biosynthetic redundancy (2017), Front. Microbiol., 8, 1150 .
[Diab 2016] Diab, H.; Limami, A. Reconfiguration of N metabolism upon hypoxia stress and recovery Roles of alanine aminotransferase (AlaAt) and glutamate dehydrogenase (GDH) (2016), Plants (Basel), 5, 345-367 .
[De Moraisa 2016] De Moraisa, S.; De Arruda Campos Brasil De Souza, T.; Weiler, A.; Murakami, M. Biophysical characterization of alanine aminotransferase from Trypanosoma cruzi (2016), Protein Pept. Lett., 23, 1118-1122 .